Phenylalanine, tyrosine and tryptophan biosynthesis in an organism that the file does not name
Subsystem of OptFlux repository model iCyh755, a genome-scale metabolic model of an organism that the file does not name. It holds 17 reactions and 16 genes.
The model file names no subsystems; reactions are grouped by the subsystem or pathway that their identifiers have in BiGG, VMH, KEGG or MetaCyc, so a group may be only a fragment of its pathway.

1. Phosphoenolpyruvate:D-erythrose-4-phosphate, EC 2.5.1.54
   H2O + Phosphoenolpyruvate + D-Erythrose4-phosphate -> H+ + Phosphate + DAHP  (cytosol)
   Genes: Cyan8802_2333

2. 2-Dehydro-3-deoxy-D-arabino-heptonate 7-phosphate phosphate-lyase, EC 4.2.3.4
   DAHP -> H+ + Phosphate + 5-Dehydroquinate  (cytosol)
   Genes: Cyan8802_4222

3. 3-Dehydroquinate hydro-lyase, EC 4.2.1.10
   5-Dehydroquinate <-> H2O + 3-Dehydroshikimate  (cytosol)
   Genes: Cyan8802_0744

4. Shikimate:NADP+ 5-oxidoreductase, EC 1.1.1.25
   NADP + Shikimate <-> H+ + NADPH + 3-Dehydroshikimate  (cytosol)
   Genes: Cyan8802_4481

5. ATP:shikimate 3-phosphotransferase, EC 2.7.1.71
   ATP + Shikimate -> H+ + ADP + 3-phosphoshikimate  (cytosol)
   Genes: Cyan8802_0979

6. Phosphoenolpyruvate:3-phosphoshikimate, EC 2.5.1.19
   Phosphoenolpyruvate + 3-phosphoshikimate <-> Phosphate + 5-O--1-Carboxyvinyl-3-phosphoshikimate  (cytosol)
   Genes: Cyan8802_1066

7. 5-O-(1-Carboxyvinyl)-3-phosphoshikimate phosphate-lyase, EC 4.2.3.5
   5-O--1-Carboxyvinyl-3-phosphoshikimate -> H+ + Phosphate + Chorismate  (cytosol)
   Genes: Cyan8802_1664

8. Chorismate pyruvate-lyase (amino-accepting), EC 4.1.3.27
   NH3 + Chorismate -> H2O + Pyruvate + H+ + Anthranilate  (cytosol)
   Genes: Cyan8802_3058 and Cyan8802_0386

9. N-(5-Phospho-D-ribosyl)anthranilate:pyrophosphate, EC 2.4.2.18
   PRPP + Anthranilate -> PPi + N-5-phosphoribosyl-anthranilate  (cytosol)
   Genes: Cyan8802_3058

10. N-(5-Phospho-beta-D-ribosyl)anthranilate ketol-isomerase, EC 5.3.1.24
   N-5-phosphoribosyl-anthranilate <-> 1-(2-carboxyphenylamino)-1-deoxyribulose 5-phosphate  (cytosol)
   Genes: Cyan8802_0470

11. 1-(2-Carboxyphenylamino)-1-deoxy-D-ribulose-5-phosphate, EC 4.1.1.48
   H+ + 1-(2-carboxyphenylamino)-1-deoxyribulose 5-phosphate -> H2O + CO2 + Indoleglycerol phosphate  (cytosol)
   Genes: Cyan8802_2627

12. (1S,2R)-1-C-(indol-3-yl)glycerol 3-phosphate, EC 4.2.1.20
   Indoleglycerol phosphate <-> Glyceraldehyde3-phosphate + indol  (cytosol)
   Genes: Cyan8802_1518 and Cyan8802_1776

13. L-Serine hydro-lyase (adding indoleglycerol-phosphate), EC 4.2.1.20
   L-Serine + indol -> H2O + L-Tryptophan  (cytosol)
   Genes: Cyan8802_1518 and Cyan8802_1776

14. Chorismate pyruvate-lyase (amino-accepting), EC 4.1.3.27
   L-Glutamine + Chorismate -> L-Glutamate + Pyruvate + H+ + Anthranilate  (cytosol)
   Genes: Cyan8802_3058 and Cyan8802_0386

15. Chorismate pyruvatemutase, EC 5.4.99.5
   Chorismate -> Prephenate  (cytosol)
   Genes: Cyan8802_0402

16. Prephenate hydro-lyase (decarboxylating), EC 4.2.1.51
   H+ + Prephenate -> H2O + CO2 + Phenylpyruvate  (cytosol)
   Genes: Cyan8802_1096

17. Prephenate:NAD+ oxidoreductase(decarboxylating), EC 1.3.1.12
   NAD + Prephenate -> NADH + CO2 + p-hydroxyphenylpyruvate  (cytosol)
   Genes: Cyan8802_0611